Putative ATP-dependent RNA helicase TDRD9 (gene TDRD9, UniProt Q8NDG6, HMDBP11970, locus 14q32.33); also called Tudor domain-containing protein 9

Organism: Homo sapiens
EC: 3.6.4.13
Specific function: Probable ATP-binding RNA helicase which plays a central role during spermatogenesis by repressing transposable elements and prevent their mobilization, which is essential for the germline integrity. Acts via the piRNA metabolic process, which mediates the repression of transposable elements during meiosis by forming complexes composed of piRNAs and Piwi proteins and govern the methylation and subsequent repression of transposons. Its association with PIWIL4 and the piP-bodies suggests a participation in the secondary piRNAs metabolic process (By similarity).

Associated metabolites
Adenosine triphosphate; Water; ADP; Phosphate

Gene Ontology
Biological process: spermatogenesis; DNA methylation involved in gamete generation; fertilization; multicellular organismal development; gene silencing by RNA; piRNA metabolic process; cell differentiation; male meiosis
Cellular component: piP-body; nucleus
Molecular function: ATP-dependent helicase activity; ATP binding; nucleic acid binding